# SELP
Organism: Homo sapiens

Complexes listed under this subunit:
- SELP x4 [PDB; PDB:1g1q, PDB:1g1r]